One subsystem of iDPM21RW: Model of Dolosigranulum pigrum 83VPs KB5 (BioModels MODEL2012220003), a genome-scale metabolic model of Dolosigranulum pigrum: 4 reactions and 2 genes.

1. Glycerophosphodiester phosphodiesterase (Glycerophosphocholine), EC 3.1.4.46, 3.1.4.2
   Sn-Glycero-3-phosphocholine + H2O -> Choline + Glycerol 3-phosphate + H+  (cytosol)
   Genes: WP_143333256.1
   Rhea 16062, 16061; KEGG R01030; MetaNetX MNXR100410

2. Glycerol-3-phosphate dehydrogenase (NAD), EC 1.1.1.8, 1.1.1.94
   Glycerol 3-phosphate + Nicotinamide adenine dinucleotide <-> Dihydroxyacetone phosphate + H+ + Nicotinamide adenine dinucleotide - reduced  (cytosol)
   Genes: WP_112779403.1
   Rhea 11095, 11093; KEGG R00842; MetaNetX MNXR99876

3. Glycerol-3-phosphate dehydrogenase (NADP), EC 1.1.1.94
   Glycerol 3-phosphate + Nicotinamide adenine dinucleotide phosphate <-> Dihydroxyacetone phosphate + H+ + Nicotinamide adenine dinucleotide phosphate - reduced  (cytosol)
   Genes: WP_112779403.1
   Rhea 11099, 11097; KEGG R00844; MetaNetX MNXR99877

4. Glycerophosphodiester phosphodiesterase (Glycerophosphoethanolamine), EC 3.1.4.46, 3.1.4.2
   Sn-Glycero-3-phosphoethanolamine + H2O -> Ethanolamine + Glycerol 3-phosphate + H+  (cytosol)
   Genes: WP_143333256.1
   Rhea 29319, 29320; KEGG R01470; MetaNetX MNXR100411

Genes: WP_112779403.1, WP_143333256.1

Subsystem: Glycerophospholipid metabolism - Dolosigranulum pigrum